Organism: Gallus gallus
Assembly: Homotrimer.

Components:
COL12A1 (Collagen alpha-1(XII) chain, UniProt P13944), 3 copies

Evidence: biological system reconstruction evidence based on inference from background scientific knowledge used in manual assertion (ECO:0005547)
References: PMID 1916105, PMID 17876790

Complex: Collagen type XII trimer
Complex Portal accession: CPX-3109
Also called: Type XII collagen

Triple-helices consisting of about 1000 amino acids per chain forming a coiled coil structure. Each polypeptide forms a left-handed helix in which every third residue, glycine, comes into the centre of the superhelix. This is a fibril-associated collagen with interrupted triple helices (FACIT) that associate to form a structure that interacts with type I collagen-containing fibrils. The molecules contain three functional regions, the COL1 domain could be associated with the surface of the fibrils, and the COL2 and NC3 domains may be localized in the perifibrillar matrix.

Properties: Triple-helices consisting of about 1000 amino acids per chain forming a coiled coil structure. Each polypeptide forms a left-handed helix in which every third residue, glycine, comes into the centre of the superhelix.

Gene Ontology: extracellular matrix structural constituent conferring tensile strength (GO:0030020); collagen type XII trimer (GO:0005595)